Equation: 2-amino-2-deoxy-D-gluconate(out) + N(pros)-phospho-L-histidyl-[protein] = 2-amino-2-deoxy-D-gluconate 6-phosphate(in) + L-histidyl-[protein]
Left side:
- 2-amino-2-deoxy-D-gluconate [2-amino-2-deoxy-D-gluconic acid zwitterion] (outside): CHEBI:58269; formula C6H13NO6, charge 0; SMILES [NH3+][C@@H](C(=O)[O-])[C@@H](O)[C@H](O)[C@H](O)CO
- N(pros)-phospho-L-histidyl-[protein]: GENERIC:9746; reactive part N(pros)-phospho-L-histidine residue (CHEBI:64837)
Right side:
- 2-amino-2-deoxy-D-gluconate 6-phosphate [D-glucosaminic acid 6-phosphate(2−)] (inside): CHEBI:75705; formula C6H12NO9P, charge -2; SMILES [NH3+][C@@H](C(=O)[O-])[C@@H](O)[C@H](O)[C@H](O)COP(=O)([O-])[O-]
- L-histidyl-[protein]: GENERIC:9745; reactive part L-histidine residue (CHEBI:29979)
Reaction SMILES (left to right): [NH3+][C@@H](C(=O)[O-])[C@@H](O)[C@H](O)[C@H](O)CO.*N[C@@H](CC1=CN=CN1P(=O)([O-])[O-])C(*)=O>>[NH3+][C@@H](C(=O)[O-])[C@@H](O)[C@H](O)[C@H](O)COP(=O)([O-])[O-].*N[C@@H](CC1=CNC=N1)C(*)=O
Status: approved, transport across a membrane, chemically balanced.

Literature: PMID:23836865

Enzyme classification: EC 2.7.1.203, protein-N(pi)-phosphohistidine--D-glucosaminate phosphotransferase
Cross-references: MetaCyc RXN-14729; KEGG R10407
Rhea entry RHEA:49256.
